Reaction: CMP-N-acetylneuraminate + GT1a <=> CMP + GQ1
KEGG reaction R05113

## Equation
CMP-N-acetylneuraminate + GT1a <=> CMP + GQ1

## Compounds
* CMP (C00055, C9H14N3O8P)
* CMP-N-acetylneuraminate (C00128, C20H31N4O16P)
* GT1a (C06138, C78H130N5O47R)
* GQ1 (C06139, C89H147N6O55R)

## Substrate-product pairs
* CMP / CMP-N-acetylneuraminate (RC00009)
* GT1a / GQ1 (RC00265)

## Enzymes
* 2.4.99.9 Transferred to (EC 2.4.3.8)

## Comment
* Same as: R05995
